Variant: TCAP mutation
KEGG variant 8557v1, Homo sapiens
Type: Loss of function
Gene: TCAP  telethonin

Variations:
- mutations; OmimVar: 604488

Networks:
- Cytoskeleton in muscle cells (nt06539)

Diseases:
- Limb-girdle muscular dystrophy (H00593)

References:
- Moreira ES et al. Limb-girdle muscular dystrophy type 2G is caused by mutations in the gene encoding the sarcomeric protein telethonin. Nat Genet 24:163-6 (2000) PMID:10655062
